# adrenocortical dysplasia protein
KEGG ortholog K11114
Symbol: ACD, TPP1

Diseases
  Dyskeratosis congenita (H00507)

Functional classification
  KEGG Orthology (KO) > Brite Hierarchies > Protein families: genetic information processing > DNA replication proteins
  DNA replication proteins > Eukaryotic type > DNA Replication Termination Factors > Telomere proteins > Shelterin complex

Genes in model organisms
  Homo sapiens (human): ACD
  Mus musculus (house mouse): Acd
  Rattus norvegicus (rat): Acd
  Danio rerio (zebrafish): acd

References
  de Lange T. Shelterin: the protein complex that shapes and safeguards human telomeres. Genes Dev 19:2100-10 (2005) PMID:16166375
